crystal violet lactone
Homo sapiens, Comparative Toxicogenomics Database, MeSH C048923

Crystal violet lactone results in increased activity of protein:
- HIF1A (PMID 19502547)
